Olfr203 (MGI:MGI:3030037)
Organism: Mus musculus
Type: Gene Ontology causal activity model

Annotated activities:
- Or5ac21 acts causally upstream of or within sensory perception of smell [PMID 14611657]
- Or5ac21 acts causally upstream of or within G protein-coupled receptor signaling pathway [PMID 14611657]
- Or5ac21 has olfactory receptor activity [PMID 14611657]
Other statements:
- Or5ac21 (located in membrane) [PMID 14611657]